Candidate Homo sapiens genes, from OCR of the figure and alias matching: IL1B, CUL3, KEAP1, NLRP3, TXN, NQO1
Candidate Mus musculus genes, from OCR of the figure and alias matching: Cul3, Keap1, Nlrp3, Nqo1, 106821731

Caption: Schematic representation of LGM2605 inhibition of asbestos-induced NLRP3 inflammasome activation by blocking asbestos-induced reactive oxygen species (ROS) generation and activating the Nrf2-ARE pathway. Arrow-headed lines indicate activation and bar-headed lines indicate inhibition. ARE, antioxidant response element; Cul3, cullin-3; GST, glutathione S-transferase; HO-1, heme oxygenase-1; IL-1β, interleukin-1β; IL-18, interleukin-18; Keap1, kelch-like ECH-associated protein 1; LGM2605, synthetic SDG; NQO1, NADPH: quinone oxidoreductase-1; NLRP3, NACHT, LRR and PYD domains-containing protein 3; Nrf2, nuclear factor (erythroid-derived 2)-like 2; ROS, reactive oxygen species; sMaf, small Maf (musculoaponeurotic fibrosarcoma); TNFα, tumor necrosis factor alpha; Trx, thioredoxin.
Paper: Synthetic Lignan Secoisolariciresinol Diglucoside (LGM2605) Reduces Asbestos-Induced Cytotoxicity in an Nrf2-Dependent and -Independent Manner. Ralph A. Pietrofesa, et al. Antioxidants (Basel). 2018 Mar;7(3):38. PMC5874524, F8
Pathway figure: LGM2605 inhibition of asbestos-induced NLRP3 inflammasome activation by blocking asbestos-induced reactive oxygen species (ROS) generation and activating the Nrf2-ARE pathway
